MNXR95093: 5-glutamyl-THF transport, lysosomal

Reaction: Pentaglutamyl folate (THF) [side 1] = Pentaglutamyl folate (THF) [side 2]
Mass and charge balanced. Transport between compartments.
Compounds:
- Pentaglutamyl folate (THF) (MNXM3687; biggM:5thf), C39H45N11O18, charge -6, SMILES [NH-]C1=NC2=C(NC(CNC3=CC=C(C(=O)N(C(=O)CCC(N)C(=O)[O-])[C@@](C(=O)CCC(N)C(=O)[O-])(C(=O)OC(=O)CCC(N)C(=O)[O-])C(CC(=O)[O-])C(=O)CCC(N)C(=O)[O-])C=C3)CN2)C(O)=N1

The same reaction in each source database:
- BiGG 5THFtl (5-glutamyl-THF transport, lysosomal): Pentaglutamyl folate (THF) [lysosome] = Pentaglutamyl folate (THF) [cytosol]
- BiGG 5THFtm (5-glutamyl-THF transport,m mitochondrial): Pentaglutamyl folate (THF) [cytosol] = Pentaglutamyl folate (THF) [mitochondrion]
- BiGG EX_5thf_e (Pentaglutamyl folate (THF) exchange): Pentaglutamyl folate (THF) [model boundary] = Pentaglutamyl folate (THF) [extracellular]
- VMH 5THFtl: pentaglutamyl folate (THF) [cytosol] => pentaglutamyl folate (THF) [lysosome]
- VMH 5THFtm: pentaglutamyl folate (THF) [mitochondrion] => pentaglutamyl folate (THF) [cytosol]
